# MAGEA1
Organism: Homo sapiens
Identifier: P43355
Protein name: Melanoma-associated antigen 1

Regulation collected from pathway and interaction resources:
- hsa-miR-34a targets the mRNA of MAGEA1 [ncRDeathDB; PMID 21177782]
- hsa-miR-34a* targets the mRNA of MAGEA1 [ncRDeathDB; PMID 21177782]
- Small molecules without a cited paper, each acts on MAGEA1: 451668, 6253 [CancerDrugsDB]
- Binding partners, no direction known: HDAC1 [HPRD, NetPath; PMID 15316101]; HLA-A [HINT, HPRD; PMID 15537658, 19177349, 8647853]; HLA-B [HPRD, SPIKE; PMID 10363990, 16189514]; MIEF1 [HPRD, HuRI, IntAct, SPIKE; PMID 16189514, 25416956, 32296183, 17145710]; MIEF1 [HPRD, HuRI, IntAct, SPIKE; PMID 16189514, 25416956, 32296183, 17145710]; NCOA2 [Cui2007, Wang]; SH3GLB2 [HPRD, IntAct, SPIKE; PMID 16189514, 27107012]; SNW1 [CancerCellMap, Cui2007, HINT, HPRD, Lit-BM-17, Wang; PMID 15316101, 28459460]; TRIM31 [HINT, HPRD, IntAct, Lit-BM-17, SPIKE; PMID 25590999, 16189514, 25416956]; UQCRB [HPRD, SPIKE; PMID 16189514]

Intercellular roles and location: intracellular
NetPath pathways: Notch